Transcriptome and Metabolome Reveal Distinct Sugar Accumulation Pattern between PCNA and PCA Mature Persimmon Fruit
Transcriptome and Metabolome Reveal Distinct Sugar Accumulation Pattern between PCNA and PCA Mature Persimmon Fruit. Weijuan Han, et al. Int J Mol Sci. 2023 May;24(10). PMC10217969, F5

DEG analysis of sucrose and starch metabolic processes between PCNA and PCA: (a) diagram of DEGs implicated within sucrose and starch metabolic processes between PCNA and PCA; (b) correlation analysis between sucrose and starch metabolic pathway DEGs and metabolite content in PCNA and PCA persimmon fruit

Possible Homo sapiens genes, matched automatically to the figure's text: TREH, GYG1, GBE1, FAS
